Organism: Homo sapiens
Source: miRTarBase
Content: experimentally tested microRNA to target interactions; genes are those of the organism named

Repressed targets with strong evidence (5):
- PROP1 (PROP paired-like homeobox 1): Western blot, Luciferase reporter assay (site AAAGACA); PMID 25434367
- TRIB2 (tribbles pseudokinase 2): GFP reporter assay; PMID 23071539
- FKBP5 (FKBP prolyl isomerase 5): Luciferase reporter assay, qRT-PCR (site AUACUGAAAUGUGAAAAGAGCAA); PMID 27334923
- TRIM24 (tripartite motif containing 24): Flow, Luciferase reporter assay, qRT-PCR, Western blot; PMID 28114950
- SLCO1B1 (solute carrier organic anion transporter family member 1B1): Luciferase reporter assay, qRT-PCR, Western blot; PMID 26336578

Weak evidence from HITS-CLIP, PMID 19536157 (10):
TADA2A, SCD5, CD226, CYP1B1, CMKLR1, TNRC6C, LRRC2, SUSD1, TMEM184C, KSR2

Weak evidence from HITS-CLIP, PMID 23313552 (1):
CLN8

Weak evidence from HITS-CLIP, PMID 23824327 (26):
- TIPE2 (TNF alpha induced protein 8 like 2)
- FEM1B (fem-1 homolog B)
- ANKRD9 (ankyrin repeat domain 9)
- RUNDC1 (RUN domain containing 1)
- SIX1 (SIX homeobox 1)
- LRCH1 (leucine rich repeats and calponin homology domain containing 1)
- NRIP2 (nuclear receptor interacting protein 2)
- SRPK2 (SRSF protein kinase 2)
- PGBD4 (piggyBac transposable element derived 4)
- CRISP1 (cysteine rich secretory protein 1)
- IER5 (immediate early response 5)
- KCNN3 (potassium calcium-activated channel subfamily N member 3)
- HARBI1 (harbinger transposase derived 1)
- GLIPR1L2 (GLIPR1 like 2)
- SEC24D (SEC24 homolog D, COPII component)
- SHOX2 (SHOX homeobox 2)
- CA8 (carbonic anhydrase 8 (inactive))
- KLF6 (KLF transcription factor 6)
- PRRG4 (proline rich and Gla domain 4)
- FRY (FRY microtubule binding protein)
- SC5D (sterol-C5-desaturase)
- CD200 (CD200 molecule)
- PLXNA3 (plexin A3)
- CXCL5 (C-X-C motif chemokine ligand 5)
- FGF10 (fibroblast growth factor 10)
- PITPNM3 (PITPNM family member 3)

Weak evidence from HITS-CLIP, PMID 27418678 (6):
- DPP6 (dipeptidyl peptidase like 6)
- ELAVL3 (ELAV like RNA binding protein 3)
- LRTM1 (leucine rich repeat transmembrane protein 1)
- PITX1 (paired like homeodomain 1)
- RAD50 (RAD50 double strand break repair protein)
- TTYH1 (tweety family member 1)

Weak evidence from PAR-CLIP, PMID 20371350 (2):
- ZNF525 (zinc finger protein 525)
- YY1 (YY1 transcription factor)

Weak evidence from PAR-CLIP, PMID 21572407 (15):
- BAMBI (BMP and activin membrane bound inhibitor)
- CCDC83 (coiled-coil domain containing 83)
- DECR1 (2,4-dienoyl-CoA reductase 1)
- EIF3H (eukaryotic translation initiation factor 3 subunit H)
- ENTPD1 (ectonucleoside triphosphate diphosphohydrolase 1)
- FAM229B (family with sequence similarity 229 member B)
- GIGYF1 (GRB10 interacting GYF protein 1)
- GSG1 (germ cell associated 1)
- HDGF (heparin binding growth factor)
- KAT7 (lysine acetyltransferase 7)
- NAXD (NAD(P)HX dehydratase)
- PRSS21 (serine protease 21)
- RPS3 (ribosomal protein S3)
- SLC30A1 (solute carrier family 30 member 1)
- ZNF850 (zinc finger protein 850)

Weak evidence from PAR-CLIP, PMID 22012620 (5):
PMEPA1, SGCD, FCGR3B, BAG4, TBL1XR1

Weak evidence from PAR-CLIP, PMID 22100165 (17):
- ASXL2 (ASXL transcriptional regulator 2)
- GPHRA (golgi pH regulator A)
- GPHRB (golgi pH regulator B)
- KIF1B (kinesin family member 1B)
- KLF9 (KLF transcription factor 9)
- KLHL20 (kelch like family member 20)
- LOX (lysyl oxidase)
- PCDHA6 (protocadherin alpha 6)
- PROX2 (prospero homeobox 2)
- RBM3 (RNA binding motif protein 3)
- RPP14 (ribonuclease P/MRP subunit p14)
- SESN3 (sestrin 3)
- SMURF2 (SMAD specific E3 ubiquitin protein ligase 2)
- SRRM4 (serine/arginine repetitive matrix 4)
- TENT5A (terminal nucleotidyltransferase 5A)
- TMC5 (transmembrane channel like 5)
- ZNF704 (zinc finger protein 704)

Weak evidence from PAR-CLIP, PMID 23446348 (7):
ZNF711, NNT, DAZAP2, DCK, TFDP1, PLEKHG3, TMBIM6

Weak evidence from PAR-CLIP, PMID 23592263 (6):
G2E3, PEDS1, PEDS1-UBE2V1, RASSF8, REL, UBE2V1

Weak evidence from PAR-CLIP, PMID 24398324 (3):
- CAND1 (cullin associated and neddylation dissociated 1)
- ORC4 (origin recognition complex subunit 4)
- L2HGDH (L-2-hydroxyglutarate dehydrogenase)

Weak evidence from PAR-CLIP, PMID 26701625 (1):
- DUS2 (dihydrouridine synthase 2)

Weak evidence from PAR-CLIP, PMID 27292025 (1):
- KIAA1755 (KIAA1755)

microRNA: hsa-miR-511-5p
